Kinetic measurements of one enzymatic reaction
Rattus norvegicus: 6-phosphofructo-2-kinase (EC 2.7.1.105), Pfkfb4 (P25114). Source: The active sites of fructose 6-phosphate,2-kinase: fructose-2, 6-bisphosphatase from rat testis. Roles of Asp-128, Thr-52, Thr-130, Asn-73, and Tyr-197 (PMID 9065453).
  forward direction; tissue testis; recombinant; pH 7.5, 30 °C; Km(2'(3')-O-(N-Methylanthraniloyl)-ATP) 6.4e-07 M, Vmax 4.167e-07 katal g^-1
  forward direction; tissue testis; Kd(2'(3')-O-(N-Methylanthraniloyl)-ATP) 8e-07 ± 5e-08 M, concentration(Enzyme) 1e-06 M
  forward direction; tissue testis; concentration(Enzyme) 1e-06 M, Kd(2'(3')-O-(N-Methylanthraniloyl)-ATP) 9e-07 ± 1e-07 M
  forward direction; tissue testis; Kd(2'(3')-O-(N-Methylanthraniloyl)-ATP) 1.9e-06 ± 1e-07 M, concentration(Enzyme) 1e-06 M
  forward direction; tissue testis; concentration(Enzyme) 1e-06 M, Kd(2'(3')-O-(N-Methylanthraniloyl)-ATP) 1.6e-06 ± 1e-07 M
  forward direction; tissue testis; concentration(Enzyme) 1e-06 M, Kd(2'(3')-O-(N-Methylanthraniloyl)-ATP) 1.5e-06 ± 1e-07 M

Reaction: D-Fructose 6-phosphate + 2'(3')-O-(N-Methylanthraniloyl)-ATP <-> D-Fructose 2,6-bisphosphate + 2'(3')-O-(N-Methylanthraniloyl)-ADP (SABIO-RK)
MetaNetX Reaction: MNXR134049